MNXR136730: selenophosphate:O-phospho-L-seryl-tRNA(Sec) selenium transferase

Reaction: L-Selenocysteinyl-tRNA(Sec) (MNXM1104771) + diphosphate (MNXM11) = selenophosphate (MNXM1339) + O-Phosphoseryl-tRNA(Sec) (MNXM733808)
Not balanced or not checked.
Compounds:
- L-Selenocysteinyl-tRNA(Sec) (MNXM1104771; seedM:cpd15563)
- diphosphate (MNXM11; chebi:33019), HO7P2, charge -3, SMILES [H]OP(=O)([O-])OP(=O)([O-])[O-]
- selenophosphate (MNXM1339; chebi:16144), O3PSe, charge -3, SMILES [O-]P([O-])([O-])=[Se]
- O-Phosphoseryl-tRNA(Sec) (MNXM733808; seedM:cpd16442)
EC numbers: 2.9.1.-; 2.9.1.2 (O-phospho-L-seryl-tRNA(Sec):L-selenocysteinyl-tRNA synthase)

The same reaction in each source database:
- ModelSEED rxn11752 (selenophosphate:O-phospho-L-seryl-tRNA(Sec) selenium transferase; O-phosphoseryl-tRNA(Sec) selenium transferase; R08224): Selenophosphate + O-Phosphoseryl-tRNA(Sec) = PPi + H+ + L-Selenocysteinyl-tRNA(Sec)
